Regulon: YcjW regulon
Species: Listeria monocytogenes EGD-e
Database: RegPrecise 3
Biological process: Sugar utilization
Regulator family: LacI
Regulator locus tag: lmo2842
Regulog: YcjW - Listeriaceae
Regulator type: Transcription factor
Regulation mode: repressor
Size: 10 genes in 3 operons
Method: comparative genomics reconstruction; positions are relative to the first gene's start codon

Regulated operons:
- ycjW. Site: AACCGGGAGCGCTCCCACAA at -212 (score 6.2). Genes: ycjW (lmo2842): Hypothetical sugar utilization transcriptional regulator YcjW, LacI family.
- sucP-sucP. Site: TTGTGGGAGCGCTCCCGGTT at -32 (score 6.2). Genes: sucP (lmo2841): Putative sucrose phosphorylase (EC 2.4.1.7); sucP (lmo2840): Putative sucrose phosphorylase (EC 2.4.1.7).
- ycjN-ycjO-ycjP-ycjQ-lmo2835-ycjS-ycjT. Site: AACTGGGAGCGATTCCATAA at -78 (score 5.7). Genes: ycjN (lmo2839): Sugar ABC transport system, periplasmic binding protein YcjN; ycjO (lmo2838): Sugar ABC transport system, permease protein YcjO; ycjP (lmo2837): Sugar ABC transport system, permease protein YcjP; ycjQ (lmo2836): Zinc-type alcohol dehydrogenase YcjQ; lmo2835: Sugar phosphate isomerases/epimerases family protein YcjR; ycjS (lmo2834): Putative oxidoreductase YcjS (EC 1.-.-.-), NADH-binding; ycjT (lmo2833): Uncharacterized sugar phosphorylase (EC 2.4.1.-).
